Organism: Chloroflexus aurantiacus (strain ATCC 29364 / DSM 637 / Y-400-fl)

Sub-pathway: L-leucine from 3-methyl-2-oxobutanoate
Step 2 of 4: 3-isopropylmalate dehydratase small subunit, gene leuD (Chy400_0181), UniProt B9LGN1, EC 4.2.1.33
  (2R,3S)-3-isopropylmalate = (2S)-2-isopropylmalate [RHEA:32287]
  Function: Catalyzes the isomerization between 2-isopropylmalate and 3-isopropylmalate, via the formation of 2-isopropylmaleate.
  Evidence for the pathway: by sequence model

Pathway: L-leucine biosynthesis (amino-acid biosynthesis) in Chloroflexus aurantiacus (strain ATCC 29364 / DSM 637 / Y-400-fl).
